Type: protein
Organism: Homo sapiens

Targets:
[this protein] up-regulates the activity of Cullin 1-RBX1-Skp1 (complex) by binding. PMID 23604317, PMID 20854419
[this protein] up-regulates the activity of STUB1 by binding. PMID 16682404
[this protein] destabilizes BACE1 by binding. PMID 20854419
[this protein] destabilizes PIK3R2 by binding. PMID 23604317

Regulator: FBXO2
Identifier: Q9UK22
Protein name: F-box only protein 2